Relations of Homo sapiens RNPS1 in Comparative Toxicogenomics Database, through Pathway Commons

RNPS1 is affected by 2,3,7,8-tetrachlorodibenzodioxine [PMID 21570461, 22574217]; Arsenic [PMID 25304211]; FR900359 [PMID 37730182]; Selenium [PMID 19244175]; Vitamin E [PMID 19244175]; all-trans-retinoic acid [PMID 33167477]; benzo[a]pyrene [PMID 27901495]; bisphenol A [PMID 31601247]; carbamazepine [PMID 25979313]; cyclosporin A [PMID 25562108]; doxorubicin [PMID 29803840]; fenpyroximate [PMID 33512557]; gallic acid [PMID 34408198]; ivermectin [PMID 32959892]; paracetamol [PMID 29067470]; picoxystrobin [PMID 33512557]; rotenone [PMID 33512557]; sodium arsenite [PMID 29319823]; temozolomide [PMID 31758290]; valproic acid [PMID 29154799].